Curated chemical-gene interactions, Comparative Toxicogenomics Database
Organism: Homo sapiens

The compound analog results in decreased activity of protein:
- CYP1A2 (PMID 15916432)

Effects on cell and tissue processes:
- Amiloride inhibits the reaction [the compound results in increased monoatomic ion transport] (PMID 7389253)
- the compound results in increased monoatomic ion transport (PMID 7389253)
- [Amiloride co-treated with the compound] results in increased positive regulation of urine volume (PMID 7389253)
- the compound analog results in increased renal sodium excretion, in Urinary Tract (PMID 6504708)

Compound: indacrinone (MeSH C013352)
